MNXR202473: reaction in the MetaNetX namespace

Reaction: 2'-deoxyxanthosine + NH4(+) = H(+) + 2'-deoxyguanosine + H2O
Mass and charge balanced.
Compounds:
- 2'-deoxyxanthosine (MNXM1378835; chebi:194503), C10H12N4O5, charge 0, SMILES O=C1NC(=O)C2=C(N1)N([C@H]1C[C@H](O)[C@@H](CO)O1)C=N2
- NH4(+) (MNXM729302; chebi:28938), H4N, charge 1, SMILES [H][N+]([H])([H])[H]
- H(+) (MNXM1; mnx:PROTON), H, charge 1, SMILES [H+]
- 2'-deoxyguanosine (MNXM647; chebi:17172), C10H13N5O4, charge 0, SMILES NC1=NC2=C(N=CN2[C@H]2C[C@H](O)[C@@H](CO)O2)C(=O)N1
- H2O (WATER; mnx:WATER), H2O, charge 0, SMILES [H]O[H]

The same reaction in each source database:
- Rhea 76527: 2'-deoxyguanosine + H2O + H(+) = 2'-deoxyxanthosine + NH4(+)
